Pathway: dTTP biosynthesis
Organism: Porphyromonas gingivalis (strain ATCC BAA-308 / W83)

Class: Pyrimidine metabolism

Member: Thymidylate synthase, gene thyA (PG_2060), UniProt Q7MTB5, EC 2.1.1.45
  dUMP + (6R)-5,10-methylene-5,6,7,8-tetrahydrofolate = 7,8-dihydrofolate + dTMP [RHEA:12104]
  Location: Cytoplasm
  Evidence for the pathway: by sequence model
